MNXR165577: galactose-6-phosphate isomerase

Reaction: aldehydo-D-galactose 6-phosphate (MNXM1368258) = keto-D-tagatose 6-phosphate (MNXM59036)
Mass and charge balanced.
Compounds:
- aldehydo-D-galactose 6-phosphate (MNXM1368258; chebi:58255), C6H11O9P, charge -2, SMILES O=C[C@H](O)[C@@H](O)[C@@H](O)[C@H](O)COP(=O)([O-])[O-]
- keto-D-tagatose 6-phosphate (MNXM59036; chebi:134283), C6H11O9P, charge -2, SMILES O=C(CO)[C@@H](O)[C@@H](O)[C@H](O)COP(=O)([O-])[O-]
EC numbers: 5.3.1.26 (galactose-6-phosphate isomerase)

The same reaction in each source database:
- Rhea 13033: aldehydo-D-galactose 6-phosphate = keto-D-tagatose 6-phosphate
